Complex: NXF1-NXT1 mRNA nuclear export factor complex
Organism: Homo sapiens
Complex Portal accession: CPX-725
Assembly: Heterotetramer

Mediates the export of bulk mRNA through direct interactions with both the mRNA cargo and nuclear pore proteins that contain characteristic phenylalanine-glycine repeating sequence motifs (FG-nucleoporins). Also facilitates the export of unspliced retroviral genomic RNA from simple type-D retro-viruses such as SRV-1 that contains a constitutive transport element (CTE), a cis-acting 2-fold symmetric RNA stem-loop motif.

Properties: Two copies of the NXF1-NXT1 heterodimer form an intimate domain-swapped dimer in which the linkers between the NXF1 RRM LRR and NTF2-like RNA binding motifs interact with NXT1, generating a 2-fold symmetric flat platform in which the NXT1 RNA-binding motif NFT2 is aligned with those from NXF1. The FG nucleoporin binding sites are also placed in a structurally compatible location with respect to the proposed RNA binding surface.

Gene Ontology: mRNA binding (GO:0003729); nuclear RNA export factor complex (GO:0042272); mRNA export from nucleus (GO:0006406); nucleus (GO:0005634)

Components:
NXF1 (Nuclear RNA export factor 1, UniProt Q9UBU9), 2 copies
NXT1 (NTF2-related export protein 1, UniProt Q9UKK6), 2 copies

PDB structures: 4wyk, 1jkg
Evidence: physical interaction evidence used in manual assertion (ECO:0000353); intact:EBI-1032165
References: PMID 25628361